OASL (2-5-oligoadenylate synthetase-like)
Signalling relations curated in SPIKE. Organism: Homo sapiens.

Member of: OAS (family)